glutathione biosynthesis

Organism: Arabidopsis thaliana
Source: AraCyc PMN 17

Identifier: GLUTATHIONESYN-PWY
Pathway class: Reductant Biosynthesis
Linked pathways: glutathione -> γ-glutamyl cycle (plant pathway) -> glutathione-peroxide redox reactions -> glutathione degradation
References: PMID 16665956, 15012285, 16668420, 12481075, 16594069, 11402187, 7937837, 15180996, 1112810, 8612643, 8914526, 15302873, 11997376, 11489184, 1530873, 8145281, 9755286

Summary:
Supporting evidence for this pathway in Arabidopsis thaliana col: This pathway is on the list of Common Viridiplantae Pathways (CVP) generated for the COMET project, which includes pathways that are thought to be present in all or most Viridiplantae species including algae. All UPP pathways are automatically imported into databases regardless of Pathologic predictions. Summary from MetaCyc: General Background Thiols play a major role in the detoxification of stress-inducing factors such as reactive oxygen species, free radicals, peroxides, lipid peroxides, and heavy metals. In mammals, the major thiol is the tripeptide glutathione (γ-Glu-Cys-Gly, known as GSH). Toxins are conjugated to GSH in the liver by a dedicated enzyme, resulting in a cysteine-toxin conjugate. The conjugate is acetylated in the kidney to form a mercapturate, and is then excreted [PMID 8145281] (see glutathione-mediated detoxification I). In addition to oxidative stress management, low molecular weight thiols have been found to be involved in critical cellular processes including DNA synthesis and formaldehyde reduction. Gluathione is the major thiol not only in eukaryotic organisms but also in Gram negative bacteria and in the majority of Gram positive bacteria. Pathogenic bacteria live in a particularly hostile environment, in which the host deliberately generates toxins, including reactive oxygen species, to destroy the invading organism, thus thiols are particularly important for the survival of these organisms. Despite the ubiquity of GSH, it is not universal. In many organisms, including some eukaryotes, other thiols have taken its role. Some of these thiols are coenzyme M, trypanothione, ergothioneine, mycothiol and ovothiol. About This Pathway The synthesis of GSH from its three amino acid precursors L-glutamate, L-cysteine and glycine takes place in the cytosol. GSH is synthesized in all mammalian cells, many plants, and most Gram negative bacteria. In mammals, the liver is a major site of biosynthesis. GSH is synthesized in a two-step reaction, catalyzed by EC 6.3.2.2 and EC 6.3.2.3, requiring a total of two moles of ATP per mole of GSH. This ATP-dependent coupling of amino acid monomers and elongating peptides by soluble enzymes is very unusual, as oligopeptides are usually formed either by ribosomes or by nonribosomal peptide synthases. A similar mechanism is also found in the formation of the bacterial cell wall pentapeptide. The first step in glutathione biosynthesis is controlled by negative feedback from its end product, GSH. However, feedback inhibition can be partially prevented by an excess of glutamate that blocks the regulatory site on the enzyme [PMID 6151157, 6137189]. When GSH is consumed and feedback inhibition is lost, the availability of cysteine as a precursor can become the limiting factor [PMID 9755286]. In plants Glutathione acts in plants as an antioxidant that counteracts reactive oxygen species thus reducing oxidative stress. as in animals, it is a major player in detoxifying xenobiotics [PMID 16665956] by forming less reactive or storage conjugates catalyzed by GHS S-transferases [PMID 15012285]. Glutathione has also been reported to detoxify air pollutants such as ozone and sulfur dioxide in palnts [PMID 16668420]. GHS appears to be an important storage form of reduced sulfur in plants, regulating inter-organ sulfur allocation. Its biosynthesis seems to be coupled with the sulfate assimilation pathway (see assimilatory sulfate reduction II) [PMID 12481075]. As a precursor for phytochelatin, the principal metal-binding agent in plants, glutathione is considered a vital component for the detoxification of heavy metals [PMID 16594069, 11402187]. The biosynthesis of glutathione is universally catalyzed in all organisms by two enzymes, glutamate-cysteine ligase [PMID 7937837, 15180996] regarded as the rate-limiting step of the pathway [PMID 1112810] and glutathione synthetase [PMID 8612643, 8914526, 15302873]. The regulation of the plant enzymes is unlike that reported from other eukaryotes. For the glutamate-cysteine ligase a conformational change has been observed as means to modify enzyme activities in response to redox conditions. That differs from mammalian enzymes that regulate activity through a regulatory subunit of the enzyme [PMID 15180996].

Steps:
1. L-glutamate + L-cysteine + ATP => γ-L-glutamyl-L-cysteine + ADP + phosphate + H+ (EC 6.3.2.2; GLUTCYSLIG-RXN)
   enzyme: glutamate-cysteine ligase, encoded by AT4G23100; activated by cystamine; inhibited by buthionine sulfoximine, glutathione (noncompetitive); located in chloroplast, chloroplast stroma; evidence: PMID 15180996, 7937837, 1112810. Note: The enzyme catalyzing the first step in the glutathione biosynthesis, i.e. glutamate-cysteine ligase has been isolated from Arabidopsis thaliana [PMID 7937837]. This step has been discussed as the rate-limiting step of the glutathione biosynthesis [PMID 1112810]. The protein was recombinant expressed in E. coli and its molecular function of catalyzing the ATP-dependent formation of the dipeptide γ-glutamylcysteine from cysteine and glutamate demonstrated. The kinetic mechanism of the reaction has been described to fit a ter-reactant kinetic mechanism displaying a preferred order of substrate addition. The regulation of the enzyme appears to differ from other related eukaryotic enzymes as it undergoes a conformational change that causes modified activities in response to redox conditions and is not associated with a regulatory subunit being reported from mammalian enzymes [PMID 15180996].
2. glycine + γ-L-glutamyl-L-cysteine + ATP => glutathione + ADP + phosphate + H+ (EC 6.3.2.3; GLUTATHIONE-SYN-RXN)
   enzyme: glutathione synthetase, encoded by AT5G27380.1; inhibited by phosphate (noncompetitive), glutathione (noncompetitive), ADP (noncompetitive)

Genes (2): GSH1, GSH2
